MNXR150262: acetyl-CoA:corrinoid protein O-acetyltransferase

Reaction: acetyl-CoA + H(+) + Co(I) corrinoid protein = Methyl-Co(III) corrinoid protein + CO + CoA
Mass and charge balanced.
EC numbers: 2.3.1.169 (CO-methylating acetyl-CoA synthase)

The same reaction in each source database:
- KEGG R08433 (acetyl-CoA:corrinoid protein O-acetyltransferase): Acetyl-CoA + Co(I) corrinoid protein + H+ <=> CO + Methyl-Co(III) corrinoid protein + CoA
